TatD-related deoxyribonuclease
KEGG ortholog K07049

[Functional classification]
KEGG Orthology (KO) > Not Included in Pathway or Brite > Poorly characterized > General function prediction only

[Cross-references]
COG: COG1831
